A compound

## Properties
- Formula: C10H16
- Exact mass: 136.1252
- Mol weight: 136.23

## Reactions
- Geranyl diphosphate <=> this compound + Diphosphate (R08395)

## Pathways
- Biosynthesis of terpenoids and steroids (map01062)
- Biosynthesis of secondary metabolites (map01110)

## Classification
- Lipids > PR  Prenol lipids > PR01 Isoprenoids > PR0102 C10 isoprenoids (monoterpenes) > PR010212 Bicyclic monoterpenoids
- Phytochemical compounds > Terpenoids > Monoterpenoids (C10) > Cyclic monoterpenes

The compound described above: Car-3-ene
KEGG compound C09839
Also called: (-)-3-Carene

## Cross-references
- CAS: 13466-78-9 20296-50-8
- PubChem: 12026
- LIPIDMAPS: LMPR0102120015
- KNApSAcK: C00000839 C00011045
- PDB-CCD: 3V4[PDBj]
- NIKKAJI: J8.118C
